Organism: Escherichia coli O6:K15:H31 (strain 536 / UPEC)

Member: Lipopolysaccharide core heptose(II)-phosphate phosphatase, gene ais (ECP_2295), UniProt Q0TFJ0, EC 3.1.3.-
  Location: Periplasm
  Function: Catalyzes the dephosphorylation of heptose(II) of the outer membrane lipopolysaccharide core.
  Evidence for the pathway: by sequence model

Pathway: lipopolysaccharide metabolism (bacterial outer membrane biogenesis) in Escherichia coli O6:K15:H31 (strain 536 / UPEC).
